coumarin biosynthesis (via 2-coumarate)

Organism: Arabidopsis thaliana
Source: AraCyc PMN 17

Reactions in order:
1. H+ + trans-cinnamate + dioxygen + NADPH => H2O + NADP+ + trans-2-coumarate (EC 1.14.13.14; TRANS-CINNAMATE-2-MONOOXYGENASE-RXN)
   no enzyme is linked to this step in the database
2. UDP-α-D-glucose + trans-2-coumarate => H+ + trans-β-D-glucosyl-2-hydroxycinnamate + UDP (EC 2.4.1.114; 2.4.1.114-RXN)
   no enzyme is linked to this step in the database
3. trans-β-D-glucosyl-2-hydroxycinnamate => cis-β-D-glucosyl-2-hydroxycinnamate (EC 5.2.1; RXN-8035)
   no enzyme is linked to this step in the database
4. cis-β-D-glucosyl-2-hydroxycinnamate + H2O => cis-2-coumarate + D-glucopyranose (EC 3.2.1.21; RXN-8036)
   enzyme: β-glucosidase, encoded by AT1G61820
5. H+ + cis-2-coumarate => coumarin + H2O (RXN-8037; spontaneous)

Genes (1): BGLU46

Identifier: PWY-5176
Pathway class: Coumarin Biosynthesis
References: PMID 15579073, 16472213, 15579072, 4153528, 13917373, 16661155, 14458750, 13753452, 5921806, 16656000, 5836500, 16662108, 13673026

Summary:
Supporting evidence for this pathway in Arabidopsis thaliana col: Enzyme(s) that catalyzes one or more of the key reactions in this pathway were predicted in Arabidopsis thaliana col. Summary from MetaCyc: General Background A widespread group of phenolics in plants termed coumarins constitute lactones of phenylpropanoids with a 2H-benzopyran-2-one nucleus. At least 1000 natural occurring coumarins, among them about 300 simple coumarins have been found in many families of higher plants with an especially high number of structural variations encountered in the Apiaceae. The biosynthesis of the simplest member described in this pathway, i.e. coumarin represents both the specific compound and serves as an eponym of the entire compound class. Coumarin belongs to the most common coumarins in plants. The numerous pharmacological and physiological effects of coumarin and its more complex derivatives such as the furanocoumarins and prenylated coumarins have drawn significant interest of researchers across different scientific areas. Coumarins are known to exhibit anti-inflammatory as well as antioxidant activities and often serve as model compounds for synthetic drugs [PMID 15579073] [PMID 16472213]. Moreover, extensive research into their pharmacological and therapeutic properties for many years has resulted in the acknowledgment of their therapeutic role in the treatment of cancer [PMID 15579072]. About This Pathway In contrast to most of the coumarins, which are biosynthesized through 4-coumaric acid and umbelliferone, the formation of coumarin occurs via 2-coumaric acid [PMID 4153528]. In general phenylalanine and trans-cinnamic acid are considered the precursor for the coumarin biosynthesis but Stoker [PMID 13917373] also reported the formation of coumarin from cis-cinnamic acid. Although free coumarin is found in small amounts in plants their β-glucoside(s) is the predominant accumulating compound. The corresponding glucosyltransferase has been partially purified from and characterized in Melilotus albus [PMID 16661155]. Interestingly, the formed trans-2-coumarate β-D-glucoside was not accepted as substrate for the subsequent β-glucosidase reaction. The enzyme only catalyzed the cis-isomer, i.e. coumarinic acid β-D-glucoside (also referred to as bound coumarin - [PMID 14458750]) forming coumarinate [PMID 13753452]. The way the isomerization occurs is not entirely resolved. While there is strong evidence that the trans-cis isomerization occurs spontaneously by means of UV-light [PMID 5921806] [PMID 16656000] the existence of a light-induced isomerase enzyme system has not been ruled out. Stoker [PMID 5836500] presented evidence for the involvement of an isomerase system in this process and found that plants kept in daylight or in the dark did not significantly differ with regard to the amount of coumarin. The last step of the pathway is the spontaneous lactonization of coumarinate forming coumarin. The typical 'hay' smell of coumarin is only found when plants are injured. It has been established that the glucosylated coumarins accumulate in the vacuole while the β-glucosidase is located to the extraplasmatic space [PMID 16662108]. Hence, the physical contact of the enzyme and its substrate (coumarin glucosides) only occurs after the breakup of the cell and its organelles. Coumarin itself is not a dead end product but is rather readily further metabolized [PMID 13673026].
